Pathway figure: Hypothetical pathway of the AEF-I
Paper: Oxidation of P700 Induces Alternative Electron Flow in Photosystem I in Wheat Leaves. Kanae Kadota, et al. Plants (Basel). 2019 Jun;8(6):152. PMC6631986, F6

Caption: Hypothetical pathway of the AEF-I. Photo-excited P700 (P700*) donates an electron to the first electron carrier, A0, to produce P700+. Subsequently, P700+ accepts an electron from PC in PSII to regenerate P700. A0 donates the electron to the second electron carrier, A1. Thereafter, the electron flows to ferredoxin (Fd) through the third and fourth electron carriers, Fx and FA/FB, respectively. Empty arrows represent P700 turnover in the photo-oxidation reduction cycle. Solid arrows indicate electron flow. Dotted arrows indicate electron flow during charge recombination (please see text for further details). Charge recombination is one of the mechanisms of additional electron flow. This figure is a modification of original figures published previously [,,,,,,,,].
